Organization of the putative arenicolide biosynthetic gene cluster
Arenicolide Family Macrolides Provide a New Therapeutic Lead Combating Multidrug‐Resistant Tuberculosis. Sunghoon Hwang, et al. Angew Chem Int Ed Engl. 2024 Nov 13;64(1). PMC11701349, F2

(a) Organization of the putative arenicolide biosynthetic gene cluster. (b) Proposed biosynthetic pathway of arenicolides
